Relations of Homo sapiens SLC24A1 in HumanCyc, through Pathway Commons
Pathway Commons derived these pairs by rule from the database's reactions. Any PMIDs belong to those reactions, and may not test the pair.

SLC24A1 catalyses a step that follows the step catalysed by ATP12A [PMID 1656976, 2160952, 8045293, 9478004, 9856482, 10662833 and 4 more]; ATP1A1 [PMID 2430951, 2477373, 2559024, 2838329, 8798450, 8918259 and 14 more]; ATP1A2 [PMID 2430951, 2477373, 2559024, 2838329, 8798450, 8918259 and 14 more]; ATP1A3 [PMID 2430951, 2477373, 2559024, 2838329, 8798450, 8918259 and 14 more]; ATP1A4 [PMID 2430951, 2477373, 2559024, 2838329, 8798450, 8918259 and 14 more]; ATP1B1 [PMID 2430951, 2477373, 2559024, 2838329, 8798450, 8918259 and 14 more]; ATP1B2 [PMID 2430951, 2477373, 2559024, 2838329, 8798450, 8918259 and 14 more]; ATP1B3 [PMID 2430951, 2477373, 2559024, 2838329, 8798450, 8918259 and 14 more]; ATP1B4; ATP2A1; ATP2A2; ATP2A3; ATP2B1 [PMID 1309948, 2457808, 2844759, 5961668, 6218823, 8107964 and 56 more]; ATP2B2 [PMID 1309948, 2457808, 2844759, 5961668, 6218823, 8107964 and 56 more]; ATP2B3 [PMID 1309948, 2457808, 2844759, 5961668, 6218823, 8107964 and 56 more]; ATP2B4 [PMID 1309948, 2457808, 2844759, 5961668, 6218823, 8107964 and 56 more]; ATP2C1; ATP2C2; ATP4A [PMID 1656976, 2160952, 8045293, 9478004, 9856482, 10662833 and 5 more]; ATP4B [PMID 1656976, 2160952, 8045293, 9478004, 9856482, 10662833 and 5 more]; CACNA1A [PMID 1309948, 2457808, 2844759, 5961668, 6218823, 8107964 and 56 more]; CACNA1B [PMID 1309948, 2457808, 2844759, 5961668, 6218823, 8107964 and 56 more]; CACNA1C [PMID 1309948, 2457808, 2844759, 5961668, 6218823, 8107964 and 56 more]; CACNA1D [PMID 1309948, 2457808, 2844759, 5961668, 6218823, 8107964 and 56 more]; CACNA1E [PMID 1309948, 2457808, 2844759, 5961668, 6218823, 8107964 and 56 more].
SLC24A1 catalyses a step that follows the step catalysed by CACNA1F; CACNA1G; CACNA1H; CACNA1I; CACNA1S; CACNA2D1; CACNA2D2 [PMID 1309948, 2457808, 2844759, 5961668, 6218823, 8107964 and 56 more]; CACNA2D3 [PMID 1309948, 2457808, 2844759, 5961668, 6218823, 8107964 and 56 more]; CACNA2D4; CACNB1 [PMID 1309948, 2457808, 2844759, 5961668, 6218823, 8107964 and 56 more]; CACNB2 [PMID 1309948, 2457808, 2844759, 5961668, 6218823, 8107964 and 56 more]; CACNB3 [PMID 1309948, 2457808, 2844759, 5961668, 6218823, 8107964 and 56 more]; CACNB4 [PMID 1309948, 2457808, 2844759, 5961668, 6218823, 8107964 and 56 more]; CACNG1; CACNG2 [PMID 1309948, 2457808, 2844759, 5961668, 6218823, 8107964 and 56 more]; CACNG3; CACNG4 [PMID 1309948, 2457808, 2844759, 5961668, 6218823, 8107964 and 56 more]; CACNG5; CACNG6 [PMID 1309948, 2457808, 2844759, 5961668, 6218823, 8107964 and 56 more]; CACNG7 [PMID 1309948, 2457808, 2844759, 5961668, 6218823, 8107964 and 56 more]; CACNG8 [PMID 1309948, 2457808, 2844759, 5961668, 6218823, 8107964 and 56 more]; FXYD2 [PMID 2430951, 2477373, 2559024, 2838329, 8798450, 8918259 and 14 more]; HCN1; KCNA1; KCNA10.
SLC24A1 catalyses a step that follows the step catalysed by KCNA2; KCNA3; KCNA4; KCNA5; KCNA6; KCNAB1; KCNAB3; KCNB1; KCNB2; KCNC1; KCNC2; KCNC3; KCNC4; KCND2; KCND3; KCNE1; KCNE2; KCNE4; KCNF1; KCNG1; KCNG2; KCNG3; KCNG4; KCNH1; KCNH3.
SLC24A1 catalyses a step that follows the step catalysed by KCNH5; KCNH6; KCNJ1; KCNJ10; KCNJ11; KCNJ12; KCNJ13; KCNJ15; KCNJ16; KCNJ2; KCNJ3; KCNJ4; KCNJ5; KCNJ6; KCNJ8; KCNJ9; KCNK1; KCNK12; KCNK13; KCNK15; KCNK17; KCNK18; KCNK3; KCNK4; KCNK5.
SLC24A1 catalyses a step that follows the step catalysed by KCNK7; KCNK9; KCNMA1; KCNMB1; KCNMB3; KCNMB4; KCNN1; KCNN3; KCNQ3; KCNQ4; KCNQ5; KCNS1; KCNS2; KCNS3; KCNT1; KCNT2; KCNU1; KCNV1; KCNV2; NKAIN1; NKAIN2; NKAIN3; NKAIN4; ORAI1 [PMID 1309948, 1883394, 2457808, 2844759, 5961668, 6218823 and 73 more]; SLC24A2.
SLC24A1 catalyses a step that follows the step catalysed by SLC24A3; SLC24A4; SLC24A5 [PMID 9478004, 9856482, 10662833, 11294880, 12379639, 16357253 and 2 more]; SLC8A1; SLC8A2; SLC8B1; TMEM37; TPCN1 [PMID 9478004, 9856482, 10662833, 11294880, 12379639, 16357253 and 3 more]; TPCN2 [PMID 9478004, 9856482, 10662833, 11294880, 12379639, 16357253 and 3 more].
SLC24A1 catalyses a step that precedes the step catalysed by ATP12A [PMID 1656976, 2160952, 8045293, 9478004, 9856482, 10662833 and 4 more]; ATP1A1 [PMID 2430951, 2477373, 2559024, 2838329, 8798450, 8918259 and 14 more]; ATP1A2 [PMID 2430951, 2477373, 2559024, 2838329, 8798450, 8918259 and 14 more]; ATP1A3 [PMID 2430951, 2477373, 2559024, 2838329, 8798450, 8918259 and 14 more]; ATP1A4 [PMID 2430951, 2477373, 2559024, 2838329, 8798450, 8918259 and 14 more]; ATP1B1 [PMID 2430951, 2477373, 2559024, 2838329, 8798450, 8918259 and 14 more]; ATP1B2 [PMID 2430951, 2477373, 2559024, 2838329, 8798450, 8918259 and 14 more]; ATP1B3 [PMID 2430951, 2477373, 2559024, 2838329, 8798450, 8918259 and 14 more]; ATP1B4; ATP2A1; ATP2A2; ATP2A3; ATP2B1 [PMID 1309948, 2457808, 2844759, 5961668, 6218823, 8107964 and 56 more]; ATP2B2 [PMID 1309948, 2457808, 2844759, 5961668, 6218823, 8107964 and 56 more]; ATP2B3 [PMID 1309948, 2457808, 2844759, 5961668, 6218823, 8107964 and 56 more]; ATP2B4 [PMID 1309948, 2457808, 2844759, 5961668, 6218823, 8107964 and 56 more]; ATP2C1; ATP2C2; ATP4A [PMID 1656976, 2160952, 8045293, 9478004, 9856482, 10662833 and 5 more]; ATP4B [PMID 1656976, 2160952, 8045293, 9478004, 9856482, 10662833 and 5 more]; CACNA1A [PMID 1309948, 2457808, 2844759, 5961668, 6218823, 8107964 and 56 more]; CACNA1B [PMID 1309948, 2457808, 2844759, 5961668, 6218823, 8107964 and 56 more]; CACNA1C [PMID 1309948, 2457808, 2844759, 5961668, 6218823, 8107964 and 56 more]; CACNA1D [PMID 1309948, 2457808, 2844759, 5961668, 6218823, 8107964 and 56 more]; CACNA1E [PMID 1309948, 2457808, 2844759, 5961668, 6218823, 8107964 and 56 more].
SLC24A1 catalyses a step that precedes the step catalysed by CACNA1F; CACNA1G; CACNA1H; CACNA1I; CACNA1S; CACNA2D1; CACNA2D2 [PMID 1309948, 2457808, 2844759, 5961668, 6218823, 8107964 and 56 more]; CACNA2D3 [PMID 1309948, 2457808, 2844759, 5961668, 6218823, 8107964 and 56 more]; CACNA2D4; CACNB1 [PMID 1309948, 2457808, 2844759, 5961668, 6218823, 8107964 and 56 more]; CACNB2 [PMID 1309948, 2457808, 2844759, 5961668, 6218823, 8107964 and 56 more]; CACNB3 [PMID 1309948, 2457808, 2844759, 5961668, 6218823, 8107964 and 56 more]; CACNB4 [PMID 1309948, 2457808, 2844759, 5961668, 6218823, 8107964 and 56 more]; CACNG1; CACNG2 [PMID 1309948, 2457808, 2844759, 5961668, 6218823, 8107964 and 56 more]; CACNG3; CACNG4 [PMID 1309948, 2457808, 2844759, 5961668, 6218823, 8107964 and 56 more]; CACNG5; CACNG6 [PMID 1309948, 2457808, 2844759, 5961668, 6218823, 8107964 and 56 more]; CACNG7 [PMID 1309948, 2457808, 2844759, 5961668, 6218823, 8107964 and 56 more]; CACNG8 [PMID 1309948, 2457808, 2844759, 5961668, 6218823, 8107964 and 56 more]; FXYD2 [PMID 2430951, 2477373, 2559024, 2838329, 8798450, 8918259 and 14 more]; HCN1; KCNA1; KCNA10.
SLC24A1 catalyses a step that precedes the step catalysed by KCNA2; KCNA3; KCNA4; KCNA5; KCNA6; KCNAB1; KCNAB3; KCNB1; KCNB2; KCNC1; KCNC2; KCNC3; KCNC4; KCND2; KCND3; KCNE1; KCNE2; KCNE4; KCNF1; KCNG1; KCNG2; KCNG3; KCNG4; KCNH1; KCNH3.
SLC24A1 catalyses a step that precedes the step catalysed by KCNH5; KCNH6; KCNJ1; KCNJ10; KCNJ11 [PMID 9478004, 9856482, 10662833, 11294880, 12379639, 15034580 and 5 more]; KCNJ12; KCNJ13; KCNJ15; KCNJ16; KCNJ2; KCNJ3; KCNJ4; KCNJ5; KCNJ6; KCNJ8; KCNJ9; KCNK1; KCNK12; KCNK13; KCNK15; KCNK17; KCNK18; KCNK3; KCNK4; KCNK5.
SLC24A1 catalyses a step that precedes the step catalysed by KCNK7; KCNK9; KCNMA1; KCNMB1; KCNMB3; KCNMB4; KCNN1; KCNN3; KCNQ3; KCNQ4; KCNQ5; KCNS1; KCNS2; KCNS3; KCNT1; KCNT2; KCNU1; KCNV1; KCNV2; NKAIN1; NKAIN2; NKAIN3; NKAIN4; ORAI1 [PMID 1309948, 1883394, 2457808, 2844759, 5961668, 6218823 and 73 more]; SLC24A2.
SLC24A1 catalyses a step that precedes the step catalysed by SLC24A3; SLC24A4; SLC24A5 [PMID 9478004, 9856482, 10662833, 11294880, 12379639, 16357253 and 4 more]; SLC8A1; SLC8A2; SLC8B1; TMEM37; TPCN1; TPCN2.
SLC24A1 controls transport of the chemical calcium(2+) [PMID 9478004, 9856482, 10662833, 11294880, 12379639, 16357253 and 1 more]; potassium(1+) [PMID 9478004, 9856482, 10662833, 11294880, 12379639, 16357253 and 1 more]; sodium(1+) [PMID 9478004, 9856482, 10662833, 11294880, 12379639, 16357253 and 1 more].